Histidine metabolism in Arabidopsis thaliana
Subsystem of Published model iRS1597, a genome-scale metabolic model of Arabidopsis thaliana. It holds 14 reactions and 16 genes.
The model file names no subsystems; reactions are grouped by the subsystem or pathway that their identifiers have in BiGG, VMH, KEGG or MetaCyc, so a group may be only a fragment of its pathway.

- ATP + 5-Phospho-alpha-D-ribose 1-diphosphate → Diphosphate + 1-(5-Phospho-D-ribosyl)-ATP in the cytoplasm. 1-(5-phospho-D-ribosyl)-ATP:diphosphate, encoded by ATP-PRT2.
- H2O + 1-(5-Phospho-D-ribosyl)-ATP → Diphosphate + 2 H+ + Phosphoribosyl-AMP in the cytoplasm. Phosphoribosyl-ATP pyrophosphohydrolase, encoded by AT-IE.
- S-Adenosyl-L-homocysteine + N(pi)-Methyl-L-histidine → S-Adenosyl-L-methionine + L-Histidine in the cytoplasm. S-adenosyl-L-methionine:L-histidine N-methyltransferase, encoded by AT1G50000 or PRMT1A or DIM1A or AT3G13180 or PRMT6 or AT3G27180 or PRMT7 or PRMT11.
- NADH + 2 H+ + L-Histidine → H2O + NAD+ + L-Histidinal in the cytoplasm. L-Histidinal:NAD+ oxidoreductase, no gene assigned.
- NADH + H+ + L-Histidinal → NAD+ + L-Histidinol in the cytoplasm. L-Histidinol:NAD+ oxidoreductase, encoded by HDH.
- NADH + 2 H+ + Imidazole-4-acetate → H2O + NAD+ + Imidazole-4-acetaldehyde in the cytoplasm. Imidazole acetaldehyde:NAD+ oxidoreductase, encoded by ALDH7B4.
- NH3 + H2O2 + Imidazole-4-acetaldehyde → H2O + Oxygen + 1H-Imidazole-4-ethanamine in the cytoplasm. 1H-Imidazole-4-ethanamine:oxygen oxidoreductase (deaminating), no gene assigned.
- CO2 + 1H-Imidazole-4-ethanamine → L-Histidine in the cytoplasm. L-histidine carboxy-lyase (histamine-forming), encoded by EMB1075.
- N-(5'-Phospho-D-1'-ribulosylformimino)-5-amino-1-(5''-phospho-D- → H+ + 5-(5-Phospho-D-ribosylaminoformimino)-1-(5-phosphoribosyl)- in the cytoplasm. N-(5'-Phospho-D-ribosylformimino)-5-amino-1- (5''-phospho-D-ribosyl)-4-imidazolecarboxamide ketol-isomerase, encoded by APG10.
- 5-(5-Phospho-D-ribosylaminoformimino)-1-(5-phosphoribosyl)- → H2O + Phosphoribosyl-AMP in the cytoplasm. 1-(5-phospho-D-ribosyl)-AMP 1,6-hydrolase, encoded by AT-IE.
- L-Glutamine + N-(5'-Phospho-D-1'-ribulosylformimino)-5-amino-1-(5''-phospho-D- → L-Glutamate + D-erythro-1-(Imidazol-4-yl)glycerol 3-phosphate + 1-(5'-Phosphoribosyl)-5-amino-4-imidazolecarboxamide in the cytoplasm. Imidazole-glycerol-3-phosphate synthase, no gene assigned.
- L-Glutamate + 2 H+ + 3-(Imidazol-4-yl)-2-oxopropyl phosphate ⇌ 2-Oxoglutarate + L-Histidinol phosphate in the cytoplasm. 5-Amino-2-oxopentanoate:2-oxoglutarate aminotransferase, encoded by HISN6B.
- H2O + L-Histidinol phosphate → Orthophosphate + L-Histidinol in the cytoplasm. L-Histidinol-phosphate phosphohydrolase, no gene assigned.
- D-erythro-1-(Imidazol-4-yl)glycerol 3-phosphate → H2O + 3-(Imidazol-4-yl)-2-oxopropyl phosphate in the cytoplasm. D-erythro-1-(Imidazol-4-yl)glycerol 3-phosphate hydro-lyase, encoded by HISN5B.

Genes: ATP-PRT2, AT1G50000, PRMT1A, DIM1A, AT3G13180, PRMT6, AT3G27180, PRMT7, PRMT11, EMB1075, HDH, HISN6B, HISN5B, AT-IE, ALDH7B4, APG10